RPL23: pathway-derived functional interactions
Reactome functional interaction network. Organism: Homo sapiens.

RPL23 acts on [catalysis, same complex, shared input] EEF1A1.
RPL23 acts on [catalysis] EIF2S1, EIF2S2, EIF2S3.
RPL23 acts on and is acted on by [catalysis, same complex, shared input] FAU, RPL10, RPL10A, RPL11, RPL12, RPL13, RPL13A, RPL14, RPL15, RPL17, RPL18, RPL18A, RPL19, RPL21, RPL22, RPL23A, RPL24, RPL26, RPL27, RPL27A, RPL28, RPL29, RPL3, RPL30, RPL31, RPL32, RPL34, RPL35, RPL35A, RPL36, RPL36A, RPL37, RPL37A, RPL38, RPL39, RPL4, RPL41, RPL5, RPL6, RPL7, RPL7A, RPL8, RPL9, RPLP0, RPLP1, RPLP2, RPS10, RPS11, RPS12, RPS13, RPS14, RPS15, RPS15A, RPS16, RPS17, RPS18, RPS19, RPS2, RPS20, RPS21, RPS23, RPS24, RPS25, RPS26, RPS27, RPS27A, RPS28, RPS29, RPS3, RPS3A, RPS4X, RPS4Y1, RPS5, RPS6, RPS7, RPS8, RPS9, RPSA, UBA52.
RPL23 is acted on by [activation] DNAJC3, GRSF1.
RPL23 is acted on by [catalysis, same complex, shared input] SECISBP2.
RPL23 is acted on by [catalysis] SEC11A, SEC11C, SPCS1, SPCS2, SPCS3.
RPL23 is acted on by [expression control] MYC, TAF1.
RPL23 is functionally linked, without direction, to [same complex, shared input] CASC3, DDOST, EEFSEC, EIF4A3, EIF4G1, EIF5B, ETF1, GSPT1, GSPT2, IMPACT, MAGOH, MAGOHB, MDM2, NCBP1, NCBP2, PABPC1, PPP2CA, PPP2R1A, PPP2R2A, RBM8A, RNPS1, RPN1, RPN2, SEC61B, SEC61G, SMG1, SMG5, SMG6, SMG7, SMG8, SMG9, SRP14, SRP19, SRP54, SRP68, SRP72, SRP9, SRPRA, SRPRB, SSR1, SSR2, SSR3, SSR4, TRAM1, UPF1, UPF2, UPF3A, UPF3B.
RPL23 is functionally linked, without direction, to [same complex] EIF2AK4, GCN1.
RPL23 is functionally linked, without direction, to [shared input] DCP1A, EEF2, EIF1AX, PNRC2.